Relations of Homo sapiens KMO in PathBank, through Pathway Commons
Pathway Commons derived these pairs by rule from the database's reactions. Any PMIDs belong to those reactions, and may not test the pair.

KMO catalyses a step that follows the step catalysed by HTR4; HTR6; HTR7.